MNXR164705: reaction in the MetaNetX namespace

Reaction: a reduced two electron carrier (MNXM36) + 3-demethylchaxamycin A (MNXM819275) = prochaxamycin (MNXM819276) + Acceptor (MNXM8975)
Not balanced or not checked.

The same reaction in each source database:
- MetaCyc RXN-20284: prochaxamycin + an oxidized electron carrier => 3-demethylchaxamycin A + a reduced two electron carrier
